PIWIL1: pathway-derived functional interactions
Reactome functional interaction network. Organism: Homo sapiens.

- PIWIL1 is acted on by [catalysis] HENMT1.
- PIWIL1 is functionally linked, without direction, to [same complex] TDRD6, TDRKH.